Tribenuron-methyl: biotransformation pathway (enviPath, EAWAG-SOIL)

Tribenuron methyl degraded rapidly in aerobic soil, forming the major metabolites IN-L5296, IN-A4098 and IN-00581 (found at >10% of applied radioactivity in laboratory studies). The rate of degradation was more rapid in acidic soils. Acid hydrolysis is considered to be the major degradation pathway. The DT50 values in soils of pH < 6 were 3 - 6 days, in soils of pH 6-7.4 was 10 days, and pH 􀁴7.5 were 12 - 20 days at 20 - 25°C in laboratory studies. The highest value will be used as a worst case in the calculation of predicted concentrations in soil. The phenyl moeity is mineralised via the formation and degradation of IN-00581, which occurred at a maximum of 11% at day 7 after application. Evolution of CO2 reached 54% after 90 days. Mineralisation proceeds more slowly for the triazine part via formation of IN-L5296 (max 83% at day 30 in Hawkins et al., 1995a), followed by subsequent formation and degradation of IN-A4098 (11% at day 120 in laboratory study, max 13% in German field study). Evolution of CO2 from the triazine ring reached 5.5% after 90 days. Formation of unextractable residues reached 18-32%, measured on days 120 and 270. In separate laboratory degradation experiments with the metabolites under aerobic conditions, IN-A4098 degraded in soil fairly rapidly, with DT50 of 22 – 39 days (mean 30 days). IN-L5296 and IN-00581 degraded more slowly, with laboratory DT50 of 112 – 220 days (mean 165 days) and 33 – 230 days (mean 131 days), respectively.